An enzyme

Reaction:
- L-cysteine + sulfite = L-cysteate + hydrogen sulfide

Reactions in KEGG:
- L-Cysteine + Sulfite <=> Hydrogen sulfide + L-Cysteate (R00901)

Substrates:
- L-cysteine; sulfite

Products:
- L-cysteate; hydrogen sulfide

Pathways:
- Cysteine and methionine metabolism (map00270)
- Taurine and hypotaurine metabolism (map00430)
- Metabolic pathways (map01100)

Name of this enzyme: cysteine lyase
EC 4.4.1.10
Class: Lyases > Carbon-sulfur lyases > Carbon-sulfur lyases (only sub-subclass identified to date)
Systematic name: L-cysteine hydrogen-sulfide-lyase (adding sulfite; L-cysteate-forming)
Also called: cysteine (sulfite) lyase; L-cysteine hydrogen-sulfide-lyase (adding sulfite)

Comment:
- A pyridoxal-phosphate protein. Can use a second molecule of cysteine (producing lanthionine), or other alkyl thiols, as a replacing agent.

History:
- EC 4.4.1.10 created 1972

References:
- Tolosa EA et al. Reactions catalysed by cysteine lyase from the yolk sac of chicken embryo. Biochim Biophys Acta 171:369-71 (1969) PMID:5813025
